ModelSEED model template for fungi. Each reaction is followed by the functional roles that bring it into a model.

H2O + L-1-Lysophosphatidylethanolamine <=> Carboxylic acid + Glycerophosphoethanolamine (rxn02450; conditional)
H2O + Glycerophosphoethanolamine => H+ + Glycerol-3-phosphate + Aminoethanol (rxn01073; conditional)
  requires: Glycerophosphoryl diester phosphodiesterase (EC 3.1.4.46) OR Glycerophosphoryl diester phosphodiesterase, periplasmic (EC 3.1.4.46) OR glycerophosphocholine phosphodiesterase (EC 3.1.4.2) OR glycerophosphodiester phosphodiesterase (EC 3.1.4.46)
Aminoethanol => NH3 + Acetaldehyde (rxn00539; conditional)
  requires: Ethanolamine ammonia-lyase heavy chain (EC 4.3.1.7) OR Ethanolamine ammonia-lyase light chain (EC 4.3.1.7)
Acetaldehyde + Aminoethanol <=> Diethanolamine (rxn03682; conditional)
Trolamine <=> Acetaldehyde + Diethanolamine (rxn03683; conditional)
3-Lysolecithin + Acyl-CoA <=> CoA + Lecithin (rxn05969; conditional)
Sterol + Lecithin <=> 2-Lysolecithin + Steryl ester (rxn06098; conditional)
H2O + 2-Lysolecithin <=> Carboxylic acid + Glycerophosphocholine (rxn01983; conditional)
H2O + Glycerophosphocholine => H+ + Glycerol-3-phosphate + Choline (rxn00758; conditional)
  requires: Glycerophosphoryl diester phosphodiesterase (EC 3.1.4.46) OR Glycerophosphoryl diester phosphodiesterase, periplasmic (EC 3.1.4.46) OR glycerophosphocholine phosphodiesterase (EC 3.1.4.2) OR glycerophosphodiester phosphodiesterase (EC 3.1.4.46)
NAD + Glycerol-3-phosphate <=> NADH + H+ + Glycerone-phosphate (rxn00611; conditional)
  requires: Glycerol-3-phosphate dehydrogenase [NAD(P)+] (EC 1.1.1.94) OR glycerol-3-phosphate dehydrogenase (NAD+) (EC 1.1.1.8) OR glycerol-3-phosphate dehydrogenase [NAD(P)+] (EC 1.1.1.94)
FAD + Glycerol-3-phosphate <=> Glycerone-phosphate + FADH2 (rxn00616; conditional)
  requires: Aerobic glycerol-3-phosphate dehydrogenase (EC 1.1.5.3) OR Anaerobic glycerol-3-phosphate dehydrogenase subunit B (EC 1.1.5.3) OR Anaerobic glycerol-3-phosphate dehydrogenase subunit A (EC 1.1.5.3) OR glycerol-3-phosphate dehydrogenase (EC 1.1.5.3)
NADP + Glycerol-3-phosphate <=> NADPH + H+ + Glycerone-phosphate (rxn00612; conditional)
  requires: Glycerol-3-phosphate dehydrogenase [NAD(P)+] (EC 1.1.1.94) OR glycerol-3-phosphate dehydrogenase [NAD(P)+] (EC 1.1.1.94)
Glycerone-phosphate + Acyl-CoA <=> CoA + Acylglycerone phosphate (rxn05919; conditional)
H2O + 1-Phosphatidyl-myo-inositol <=> Carboxylic acid + 1-Acylglycerophosphoinositol (rxn06364; conditional)
S-Adenosyl-L-methionine + Phosphatidyl-N-methylethanolamine <=> S-Adenosyl-homocysteine + H+ + Phosphatidyl-N-dimethylethanolamine (rxn06376; conditional)
S-Adenosyl-L-methionine + Phosphatidyl-N-dimethylethanolamine <=> S-Adenosyl-homocysteine + H+ + Lecithin (rxn05970; conditional)
2 Phosphatidylglycerol <=> Glycerol + Cardiolipin (rxn07267; conditional)
H2O + Phosphoethanolamine <=> Phosphate + NH3 + Acetaldehyde (rxn00538; conditional)
O2 + Glycerol-3-phosphate => H2O2 + Glycerone-phosphate (rxn00614; conditional)
  requires: Alpha-glycerophosphate oxidase (EC 1.1.3.21) OR glycerol-3-phosphate oxidase (EC 1.1.3.21)
H2O + CDPglycerol <=> CMP + 2 H+ + Glycerol-3-phosphate (rxn00620; conditional)
CTP + H+ + Glycerol-3-phosphate <=> PPi + CDPglycerol (rxn00621; conditional)
  requires: Glycerol-3-phosphate cytidylyltransferase (EC 2.7.7.39)
ATP + Choline <=> ADP + H+ + Phosphocholine (rxn00751; conditional)
CTP + H+ + Phosphocholine <=> PPi + CDPcholine (rxn01380; conditional)
Acetyl-CoA + Choline <=> CoA + Acetylcholine (rxn00753; conditional)
H2O + Acetylcholine <=> Acetate + H+ + Choline (rxn00754; conditional)
H2O + Phosphocholine <=> Phosphate + Choline (rxn04684; conditional)
ATP + Aminoethanol <=> ADP + H+ + Phosphoethanolamine (rxn01071; conditional)
S-Adenosyl-L-methionine + Phosphoethanolamine <=> S-Adenosyl-homocysteine + H+ + N-Methylethanolamine phosphate (rxn01478; conditional)
S-Adenosyl-L-methionine + N-Methylethanolamine phosphate <=> S-Adenosyl-homocysteine + H+ + Phosphodimethylethanolamine (rxn04681; conditional)
CTP + H+ + Phosphoethanolamine <=> PPi + CDPethanolamine (rxn01479; conditional)
L-Serine + CDPethanolamine <=> CMP + H+ + Serine phosphoethanolamine (rxn01865; conditional)
H2O + Serine phosphoethanolamine <=> L-Serine + H+ + Phosphoethanolamine (rxn02026; conditional)
H2O + Phosphoethanolamine <=> Phosphate + Aminoethanol (rxn04683; conditional)
Geranylgeranyl diphosphate + sn-3-O-(Geranylgeranyl)glycerol 1-phosphate <=> PPi + 2,3-Bis-O-(geranylgeranyl)glycerol 1-phosphate (rxn03114; conditional)
S-Adenosyl-L-methionine + Phosphodimethylethanolamine <=> S-Adenosyl-homocysteine + H+ + Phosphocholine (rxn04682; conditional)
H+ + Glycerol-3-phosphate + Acyl-CoA <=> CoA + 1-Acyl-sn-glycerol 3-phosphate (rxn05901; conditional)
NADP + 1-Acyl-sn-glycerol 3-phosphate <=> NADPH + 2 H+ + Acylglycerone phosphate (rxn06233; conditional)
  requires: acylglycerone-phosphate reductase (EC 1.1.1.101)
2-Lysolecithin + Acyl-CoA <=> CoA + Lecithin (rxn05968; conditional)
Glycerol-3-phosphate + Acyl-CoA <=> CoA + 2-Acyl-sn-glycerol 3-phosphate (rxn07173; conditional)
Glycerol-3-phosphate + Geranylgeranyl diphosphate <=> PPi + sn-3-O-(Geranylgeranyl)glycerol 1-phosphate (rxn11998; conditional)

Name of this pathway: Glycerophospholipid metabolism